# ArgR regulon

Organism: Rhodococcus sp. RHA1
Source: RegPrecise 3
Regulator type: Transcription factor
Regulation mode: repressor (activator)
Size: 8 genes in 1 operons
Method: comparative genomics reconstruction; positions are relative to the first gene's start codon

Regulated operons:
- argC-argJ-argB-argD-argF-argR-argG-argH. Site: CTTGCATGATGATGCATA at -27 (score 6). Genes: argC (RHA1_ro00956): N-acetyl-gamma-glutamyl-phosphate reductase (EC 1.2.1.38); argJ (RHA1_ro00955): Glutamate N-acetyltransferase (EC 2.3.1.35) / N-acetylglutamate synthase (EC 2.3.1.1); argB (RHA1_ro00954): Acetylglutamate kinase (EC 2.7.2.8); argD (RHA1_ro00953): Acetylornithine aminotransferase (EC 2.6.1.11); argF (RHA1_ro00952): Ornithine carbamoyltransferase (EC 2.1.3.3); argR (RHA1_ro00951): Arginine metabolism transcriptional regulator ArgR, ArgR family; argG (RHA1_ro00950): Argininosuccinate synthase (EC 6.3.4.5); argH (RHA1_ro00949): Argininosuccinate lyase (EC 4.3.2.1).

Biological process: Arginine biosynthesis
Effector: Arginine
Regulator family: ArgR
Regulator locus tag: RHA1_ro00951
Regulog: ArgR - Nocardiaceae
